Protein lipoylation via endogenous pathway in Parasynechococcus marenigrum (strain WH8102)

Class: Protein modification

Sub-pathway: protein N(6)-(lipoyl)lysine from octanoyl-[acyl-carrier-protein]
Step 1 of 2: Octanoyltransferase, gene lipB (SYNW0668), UniProt Q7U8F2, EC 2.3.1.181
  octanoyl-[ACP] + L-lysyl-[protein] = N(6)-octanoyl-L-lysyl-[protein] + holo-[ACP] + H(+) [RHEA:17665]
  Location: Cytoplasm
  Function: Catalyzes the transfer of endogenously produced octanoic acid from octanoyl-acyl-carrier-protein onto the lipoyl domains of lipoate-dependent enzymes. Lipoyl-ACP can also act as a substrate although octanoyl-ACP is likely to be the physiological substrate.
  Evidence for the pathway: by sequence model
Step 2 of 2: Lipoyl synthase 1, gene lipA1 (SYNW2130), UniProt Q7U4D9, EC 2.8.1.8
  [[Fe-S] cluster scaffold protein carrying a second [4Fe-4S](2+) cluster] + N(6)-octanoyl-L-lysyl-[protein] + 2 oxidized [2Fe-2S]-[ferredoxin] + 2 S-adenosyl-L-methionine + 4 H(+) = [[Fe-S] cluster scaffold protein] + N(6)-[(R)-dihydrolipoyl]-L-lysyl-[protein] + 4 Fe(3+) + 2 hydrogen sulfide + 2 5'-deoxyadenosine + 2 L-methionine + 2 reduced [2Fe-2S]-[ferredoxin] [RHEA:16585]
  Cofactors: [4Fe-4S] cluster
  Location: Cytoplasm
  Evidence for the pathway: by sequence model
Step 2 of 2: Lipoyl synthase 2, gene lipA2 (SYNW0929), UniProt Q7U7Q2, EC 2.8.1.8
  [[Fe-S] cluster scaffold protein carrying a second [4Fe-4S](2+) cluster] + N(6)-octanoyl-L-lysyl-[protein] + 2 oxidized [2Fe-2S]-[ferredoxin] + 2 S-adenosyl-L-methionine + 4 H(+) = [[Fe-S] cluster scaffold protein] + N(6)-[(R)-dihydrolipoyl]-L-lysyl-[protein] + 4 Fe(3+) + 2 hydrogen sulfide + 2 5'-deoxyadenosine + 2 L-methionine + 2 reduced [2Fe-2S]-[ferredoxin] [RHEA:16585]
  Cofactors: [4Fe-4S] cluster
  Location: Cytoplasm
  Function: Catalyzes the radical-mediated insertion of two sulfur atoms into the C-6 and C-8 positions of the octanoyl moiety bound to the lipoyl domains of lipoate-dependent enzymes, thereby converting the octanoylated domains into lipoylated derivatives.
  Evidence for the pathway: by sequence model
